Glycolysis in Bartonella bacilliformis (strain ATCC 35685 / KC583 / Herrer 020/F12,63)

Class: Carbohydrate degradation

Sub-pathway: D-glyceraldehyde 3-phosphate and glycerone phosphate from D-glucose
Step 2 of 4: Glucose-6-phosphate isomerase, gene pgi (BARBAKC583_0307), UniProt A1URM5, EC 5.3.1.9
  alpha-D-glucose 6-phosphate = beta-D-fructose 6-phosphate [RHEA:11816]
  Location: Cytoplasm
  Function: Catalyzes the reversible isomerization of glucose-6-phosphate to fructose-6-phosphate.
  Evidence for the pathway: by sequence model

Sub-pathway: D-glyceraldehyde 3-phosphate from glycerone phosphate
Step 1 of 1: Triosephosphate isomerase, gene tpiA (BARBAKC583_0528), UniProt A1US90, EC 5.3.1.1
  D-glyceraldehyde 3-phosphate = dihydroxyacetone phosphate [RHEA:18585]
  Location: Cytoplasm
  Function: Involved in the gluconeogenesis. Catalyzes stereospecifically the conversion of dihydroxyacetone phosphate (DHAP) to D-glyceraldehyde-3-phosphate (G3P).
  Evidence for the pathway: by sequence model

Sub-pathway: pyruvate from D-glyceraldehyde 3-phosphate
Step 2 of 5: Phosphoglycerate kinase, gene pgk (BARBAKC583_0140), UniProt A1UR75, EC 2.7.2.3
  (2R)-3-phosphoglycerate + ATP = (2R)-3-phospho-glyceroyl phosphate + ADP [RHEA:14801]
  Location: Cytoplasm
  Evidence for the pathway: by sequence model
Step 3 of 5: 2,3-bisphosphoglycerate-dependent phosphoglycerate mutase, gene gpmA (BARBAKC583_1052), UniProt A1UTM4, EC 5.4.2.11
  (2R)-2-phosphoglycerate = (2R)-3-phosphoglycerate [RHEA:15901]
  Function: Catalyzes the interconversion of 2-phosphoglycerate and 3-phosphoglycerate.
  Evidence for the pathway: by sequence model
Step 4 of 5: Enolase, gene eno (BARBAKC583_0532), UniProt A1US94, EC 4.2.1.11
  (2R)-2-phosphoglycerate = phosphoenolpyruvate + H2O [RHEA:10164]
  Cofactors: Mg(2+)
  Location: Cytoplasm. Secreted. Cell surface
  Function: Catalyzes the reversible conversion of 2-phosphoglycerate (2-PG) into phosphoenolpyruvate (PEP). It is essential for the degradation of carbohydrates via glycolysis.
  Evidence for the pathway: by sequence model
